Caption: The scheme of the putative polar lipids and eicosapentaenoic acid (EPA) synthesis pathway in Fistulifera solaris. The plastid in this strain is considered to be surrounded by four membranes. Fatty acids and the prokaryotic lipids are de novo synthesized in the primary plastid. The eukaryotic lipids are de novo synthesized in the endoplasmic reticulum. The EPA was synthesized through the sequential desaturation of C18 fatty acid on PC. The acyl-editing and head group exchange processes on PC could not only provide EPA-CoA and EPA containing DAGs for the synthesis of other EPA-containing lipids but also promote the synthesis of the PC species maintain two C16 fatty acids. TAG in this figure is specified as the EPA-containing prokaryotic TAG. Arrow-headed lines represent synthesis, while dashed arrow-headed line represents transportation. OB, oil body; PS, periplastidal space; FAS, fatty acid synthesis; PLA, phospholipase A; LPCAT, acyl-CoA, lyso-phosphatidylcholine acyltransferase; PDCT, phosphatidylcholine diacylglycerol cholinephosphotransferase; FFA, free fatty acid; PDAT, phospholipid, diacylglycerol actyltransferase; DGAT, acyl-CoA, diacylglycerolacyltransferase; ELO,elongase.
Paper: Profiling of Polar Lipids in Marine Oleaginous Diatom Fistulifera solaris JPCC DA0580: Prediction of the Potential Mechanism for Eicosapentaenoic Acid-Incorporation into Triacylglycerol. Yue Liang, et al. Mar Drugs. 2014 Jun;12(6):3218-3230. PMC4071573, F3
Pathway figure: The scheme of the putative polar lipids and eicosapentaenoic acid (EPA) synthesis pathway in Fistulifera solaris
